A KEGG ortholog group

Functional classification:
  KEGG Orthology (KO) > Brite Hierarchies > Protein families: genetic information processing > DNA repair and recombination proteins
  DNA repair and recombination proteins > Eukaryotic type > DSBR (double strand breaks repair) > HR (homologous recombination) > Rad52 family proteins

Name of this ortholog: RAD52 motif-containing protein 1
KEGG ortholog K10874
Symbol: RDM1, RAD52B

Genes in model organisms:
  Homo sapiens (human): RDM1
  Mus musculus (house mouse): Rdm1
  Rattus norvegicus (rat): Rdm1
  Danio rerio (zebrafish): rdm1

References:
  Hamimes S et al. RDM1, a novel RNA recognition motif (RRM)-containing protein involved in the cell response to cisplatin in vertebrates. J Biol Chem 280:9225-35 (2005) PMID:15611051
